Organism: Mus musculus

Receptors in cell-cell communication lists:
1. Pgap6 (Post-GPI attachment to proteins factor 6): listed by OmniPath ligrecextra, Skelly 2018

Ligand: Ly6g5c
Protein name: Lymphocyte antigen 6 complex locus protein G5c